Pathway figure: HIV-associated disruption of tight junctions in initial HIV entry and systemic HIV/AIDS disease
Paper: Human immunodeficiency virus-associated disruption of mucosal barriers and its role in HIV transmission and pathogenesis of HIV/AIDS disease. Sharof Tugizov. Tissue Barriers. 2016 Jul-Sep;4(3):e1159276. PMC4993574, Figure 2
Candidate Homo sapiens genes, from OCR of the figure and alias matching: ACTB, ACTA2, ACTA1, ACTG1, ACTC1, MAPK11, TLR9, TLR1, TLR2, CASP7, MAPK9, CASP5, MAPK8, ACTG2, TLR3, CASP6, PIK3R3, TLR6, TLR7, MAPK10, MAPK13, MAPK12, TLR8, CASP8, CASP9, CASP12, MLC1, CASP1, CASP2, CASP3, CASP4, TJP3, PIK3R5, TLR4, TLR5, PIK3R6, MAPK3, PIK3CD, TNF, CASP14, PIK3CG, CASP10, TJP2, MAPK1, TLR10, MAPK14, PIK3R4, PIK3CB, PIK3CA

Caption: Model of HIV-associated disruption of tight junctions in initial HIV entry and systemic HIV/AIDS disease. (Upper panel) Tight junctions are formed between epithelial cells of oral, genital and intestinal mucosa by lateral interaction of integral membrane proteins occludin and claudins, which are associated with the cytoplasmic proteins ZO-1, ZO-2, and ZO-3. These proteins themselves link occludin and claudins to the actin cytoskeleton. Junctional adhesion molecule 1 (JAM-1) is also localized at the tight junctions of mucosal epithelia. (Lower left panel) HIV-associated disruption of mucosal epithelium may occur upon initial infection of HIV and during systemic HIV/AIDS disease. Initial HIV gp120 interaction with mucosal epithelia is facilitated by binding of viral gp120 to one or more HIV coreceptors (GalCer, CCR5 and/or CXCR4), as well as to HSPG, TLR2 and TLR4. Such interaction activates MAPK, PI3K and/or TLR signaling, leading to upregulation of proinflammatory cytokines, including TNF-α, which induce the activation of MLCK and MLC phosphorylation and actin cytoskeletal contraction. These events induce mislocalization of ZO-1 from junctional areas and internalization of occludin and claudins 1, 3 and 4 from assembled junctions. An increase in the expression of proinflammatory cytokines may activate the apoptotic pathway in epithelial cells, leading to MMP- and/or caspase-mediated degradation of junctional proteins. Disruption of epithelial tight junctions facilitates opening of the paracellular space between epithelial cells and paracellular penetration by HIV. During HIV/AIDS disease, HIV-infected subepithelial CD4+ lymphocytes, LC/DC and macrophages migrate into the mucosal epithelium and release virions and envelope protein gp120, which disrupt epithelial junctions. In addition, HIV-infected cells secrete the viral transactivator protein tat, which also contributes to the disruption of tight junctions. (Lower right panel) HIV tat binds to integrins and induces MAPK activation, which downregulates expression of tight junction proteins ZO-1, occludin, and claudins 1, 3 and 4. The lack of expression of tight junction proteins leads to a lack or incomplete formation of tight junctions.
